SNORA19 (Homo sapiens): relations recorded in Comparative Toxicogenomics Database

SNORA19 is affected by versicolorin A [PMID 32106047].